MNXR134878: 14-methyl-3-hydroxy-hexa-decanoyl-ACP hydro-lyase

Reaction: 14-methyl-trans-hexa-dec-2-enoyl-ACP (MNXM8024) + H2O (WATER) = 14-methyl-3-hydroxy-hexa-decanoyl-ACP (MNXM9698)
Not balanced or not checked.
Compounds:
- 14-methyl-trans-hexa-dec-2-enoyl-ACP (MNXM8024; seedM:cpd11518)
- H2O (WATER; mnx:WATER), H2O, charge 0, SMILES [H]O[H]
- 14-methyl-3-hydroxy-hexa-decanoyl-ACP (MNXM9698; seedM:cpd11517)
EC numbers: 4.2.1.0

The same reaction in each source database:
- ModelSEED rxn05381 (14-methyl-3-hydroxy-hexa-decanoyl-ACP hydro-lyase): 14-methyl-3-hydroxy-hexa-decanoyl-ACP = H2O + 14-methyl-trans-hexa-dec-2-enoyl-ACP
